IPO5: pathway-derived functional interactions
Reactome functional interaction network. Organism: Homo sapiens.

IPO5 is acted on by [expression control] EP300.
IPO5 is functionally linked, without direction, to [same reaction] HSP90AA1.